Curated chemical-gene interactions, Comparative Toxicogenomics Database (part 4 of 5)
Organism: Homo sapiens

- [sodium arsenite co-treated with Cadmium Chloride co-treated with chromic oxide co-treated with chromous chloride co-treated with the compound] results in decreased expression of TNFSF10 mRNA (PMID 12634122)
- [the compound co-treated with zinc protoporphyrin] results in increased expression of TNRC6A mRNA (PMID 22839698)
- [sodium arsenite co-treated with the compound] results in decreased expression of TRIM25 protein (PMID 38072110)
- [sodium arsenite co-treated with the compound] results in decreased expression of TTI1 protein (PMID 38072110)
- [sodium arsenite co-treated with the compound] results in decreased expression of TXNIP protein (PMID 38072110)
- [sodium arsenite co-treated with the compound] results in decreased expression of UBR7 protein (PMID 38072110)
- [the compound co-treated with zinc protoporphyrin] results in increased expression of UBXN2A mRNA (PMID 22839698)
- [sodium arsenite co-treated with the compound] results in decreased expression of UBXN2B protein (PMID 38072110)
- [sodium arsenite co-treated with the compound] results in decreased expression of UBXN6 protein (PMID 38072110)
- [the compound results in increased abundance of Lead] which results in decreased expression of UQCRC2 protein (PMID 36096218)
- [the compound co-treated with zinc protoporphyrin] results in increased expression of USP13 mRNA (PMID 22839698)
- [the compound co-treated with zinc protoporphyrin] results in increased expression of USP34 mRNA (PMID 22839698)
- [the compound co-treated with zinc protoporphyrin] results in decreased expression of USP3-AS1 mRNA (PMID 22839698)
- sodium arsenite promotes the reaction [the compound results in decreased expression of VAPA protein] (PMID 38072110)
- [sodium arsenite co-treated with the compound] results in increased expression of VGF protein (PMID 38072110)
- [sodium arsenite co-treated with Cadmium Chloride co-treated with chromic oxide co-treated with chromous chloride co-treated with the compound] results in decreased expression of VIM mRNA (PMID 12634122)
- [the compound co-treated with zinc protoporphyrin] results in decreased expression of VPS33A mRNA (PMID 22839698)
- [sodium arsenite co-treated with Cadmium Chloride co-treated with chromic oxide co-treated with chromous chloride co-treated with the compound] results in decreased expression of WNT1 mRNA (PMID 12634122)
- [sodium arsenite co-treated with Cadmium Chloride co-treated with chromic oxide co-treated with chromous chloride co-treated with the compound] results in decreased expression of WNT2 mRNA (PMID 12634122)
- [the compound co-treated with zinc protoporphyrin] results in decreased expression of WSB2 mRNA (PMID 22839698)
- [the compound co-treated with zinc protoporphyrin] results in decreased expression of ZFYVE16 mRNA (PMID 22839698)
- [the compound co-treated with zinc protoporphyrin] results in increased expression of ZNF160 mRNA (PMID 22839698)
- [the compound co-treated with zinc protoporphyrin] results in increased expression of ZNF721 mRNA (PMID 22839698)
- [the compound co-treated with zinc protoporphyrin] results in increased expression of ZNF827 mRNA (PMID 22839698)

Effects on cell and tissue processes:
- [the compound results in increased abundance of Lead] which results in increased activation of cysteine-type endopeptidase activity involved in apoptotic process, in Neurons, Cell Line, Tumor (PMID 31874198)
- PPIF protein affects the reaction [[the compound results in increased abundance of Lead] which results in increased activation of cysteine-type endopeptidase activity involved in apoptotic process], in Neurons, Cell Line, Tumor (PMID 31874198)
- HMOX1 mutant form promotes the reaction [the compound results in increased apoptotic process], in Cell Line, Tumor (PMID 26542248)
- HMOX1 protein inhibits the reaction [the compound results in increased apoptotic process], in Cell Line, Tumor (PMID 26542248)
- [the compound results in increased abundance of Lead] which results in increased apoptotic process, in Neurons, Cell Line, Tumor (PMID 31874198)
- the compound results in increased apoptotic process, in Cell Line, Tumor (PMID 26498409, 26542248)
- NFE2L2 protein inhibits the reaction [the compound results in increased apoptotic process], in Cell Line, Tumor (PMID 26498409)
- PPIF protein affects the reaction [[the compound results in increased abundance of Lead] which results in increased apoptotic process], in Neurons, Cell Line, Tumor (PMID 31874198)
- [the compound results in increased abundance of Lead] which affects ATP biosynthetic process, in Neurons, Cell Line, Tumor (PMID 31874198)
- [[the compound results in increased abundance of Lead] which affects ATP biosynthetic process] which results in decreased abundance of Adenosine Triphosphate, in Neurons, Cell Line, Tumor (PMID 31874198)
- PPIF protein affects the reaction [[[the compound results in increased abundance of Lead] which affects ATP biosynthetic process] which results in decreased abundance of Adenosine Triphosphate], in Neurons, Cell Line, Tumor (PMID 31874198)
- ATF5 protein affects the reaction [[[the compound results in increased abundance of Lead] which affects ATP metabolic process] which results in decreased abundance of Adenosine Triphosphate], in Neurons, Cell Line, Tumor (PMID 39547369)
- [the compound results in increased abundance of Lead] which affects ATP metabolic process, in Neurons, Cell Line, Tumor (PMID 39547369)
- [[the compound results in increased abundance of Lead] which affects ATP metabolic process] which results in decreased abundance of Adenosine Triphosphate, in Neurons, Cell Line, Tumor (PMID 39547369)
- the compound results in increased autophagy, in HEK293 Cells (PMID 29660402)
- BACH1 gene mutant form inhibits the reaction [[the compound results in increased abundance of Lead] which results in decreased axonogenesis], in Cell Line, Tumor, Axons (PMID 36096218)
- Hemin inhibits the reaction [[the compound results in increased abundance of Lead] which results in decreased axonogenesis], in Cell Line, Tumor, Axons (PMID 36096218)
- [the compound results in increased abundance of Lead] which results in decreased axonogenesis, in Cell Line, Tumor, Axons (PMID 36096218)
- [[the compound results in increased abundance of Lead] co-treated with [amyloid beta-protein (1-40) co-treated with amyloid beta-protein (25-35)]] results in decreased cardiolipin binding, in Neurons, Cell Line, Tumor, Mitochondria (PMID 35300571)
- [[the compound results in increased abundance of Lead] which co-treated with amyloid beta-protein (1-40)] results in decreased cardiolipin binding, in Neurons, Cell Line, Tumor, Mitochondria (PMID 35300571)
- [[the compound results in increased abundance of Lead] which co-treated with amyloid beta-protein (25-35)] results in decreased cardiolipin binding, in Neurons, Cell Line, Tumor, Mitochondria (PMID 35300571)
- [the compound results in increased abundance of Lead] which results in decreased cardiolipin binding, in Neurons, Cell Line, Tumor, Mitochondria (PMID 35300571)
- Acetylcysteine inhibits the reaction [the compound results in increased cell death], in Cell Line, Tumor (PMID 26498409)
- [Benzo(a)pyrene co-treated with Cadmium Chloride co-treated with the compound co-treated with sodium arsenite] results in increased cell death, in Hep G2 Cells (PMID 29502740)
- [Benzo(a)pyrene co-treated with Cadmium Chloride co-treated with the compound] results in increased cell death, in Hep G2 Cells (PMID 29502740)
- [Benzo(a)pyrene co-treated with the compound co-treated with sodium arsenite] results in increased cell death, in Hep G2 Cells (PMID 29502740)
- [Benzo(a)pyrene co-treated with the compound] results in increased cell death, in Hep G2 Cells (PMID 29502740)
- Buthionine Sulfoximine promotes the reaction [the compound results in increased cell death], in Cell Line, Tumor (PMID 26498409)
- [Copper Sulfate co-treated with manganese chloride co-treated with Zinc Sulfate co-treated with the compound co-treated with Cadmium Chloride co-treated with methylmercuric chloride co-treated with nickel chloride co-treated with Zinc Sulfate] results in increased cell death, in Liver, Cell Line (PMID 26865462)
- diphenyleneiodonium inhibits the reaction [the compound results in increased cell death], in Cell Line, Tumor (PMID 26498409)
- [the compound co-treated with methylmercuric chloride co-treated with nickel chloride] results in increased cell death, in Liver, Cell Line (PMID 26865462)
- the compound results in increased cell death, in Cell Line, Tumor (PMID 26498409)
- the compound results in increased cell death, in Liver, Cell Line (PMID 26865462)
- [methylmercuric chloride co-treated with Cadmium Chloride co-treated with the compound co-treated with nickel chloride] results in increased cell death, in Liver, Cell Line (PMID 26865462)
- [methylmercuric chloride co-treated with Cadmium Chloride co-treated with the compound] results in increased cell death, in Liver, Cell Line (PMID 26865462)
- NFE2L2 mutant form promotes the reaction [the compound results in increased cell death], in Cell Line, Tumor (PMID 26498409)
- NFE2L2 protein inhibits the reaction [the compound results in increased cell death], in Cell Line, Tumor (PMID 26498409)
- [Potassium Dichromate co-treated with Cadmium Chloride co-treated with nickel chloride co-treated with the compound co-treated with Zinc Sulfate co-treated with Copper Sulfate co-treated with manganese chloride] results in increased cell death, in Liver, Cell Line (PMID 26865462)
- [Potassium Dichromate co-treated with methylmercuric chloride co-treated with Cadmium Chloride co-treated with the compound co-treated with Zinc Sulfate co-treated with Copper Sulfate co-treated with manganese chloride] results in increased cell death, in Liver, Cell Line (PMID 26865462)
- [Potassium Dichromate co-treated with methylmercuric chloride co-treated with Cadmium Chloride co-treated with nickel chloride co-treated with the compound co-treated with Copper Sulfate co-treated with manganese chloride] results in increased cell death, in Liver, Cell Line (PMID 26865462)
- [Potassium Dichromate co-treated with methylmercuric chloride co-treated with Cadmium Chloride co-treated with nickel chloride co-treated with the compound co-treated with Copper Sulfate] results in increased cell death, in Liver, Cell Line (PMID 26865462)
- [Potassium Dichromate co-treated with methylmercuric chloride co-treated with Cadmium Chloride co-treated with nickel chloride co-treated with the compound co-treated with manganese chloride] results in increased cell death, in Liver, Cell Line (PMID 26865462)
- [Potassium Dichromate co-treated with methylmercuric chloride co-treated with Cadmium Chloride co-treated with nickel chloride co-treated with the compound co-treated with Zinc Sulfate co-treated with Copper Sulfate co-treated with manganese chloride] results in increased cell death, in Liver, Cell Line (PMID 26865462)
- [Potassium Dichromate co-treated with methylmercuric chloride co-treated with Cadmium Chloride co-treated with nickel chloride co-treated with the compound co-treated with Zinc Sulfate co-treated with Copper Sulfate] results in increased cell death, in Liver, Cell Line (PMID 26865462)
- [Potassium Dichromate co-treated with methylmercuric chloride co-treated with Cadmium Chloride co-treated with nickel chloride co-treated with the compound co-treated with Zinc Sulfate co-treated with manganese chloride] results in increased cell death, in Liver, Cell Line (PMID 26865462)
- [Potassium Dichromate co-treated with methylmercuric chloride co-treated with Cadmium Chloride co-treated with nickel chloride co-treated with the compound co-treated with Zinc Sulfate] results in increased cell death, in Liver, Cell Line (PMID 26865462)
- [Potassium Dichromate co-treated with methylmercuric chloride co-treated with Cadmium Chloride co-treated with nickel chloride co-treated with the compound] results in increased cell death, in Liver, Cell Line (PMID 26865462)
- [Potassium Dichromate co-treated with methylmercuric chloride co-treated with nickel chloride co-treated with the compound co-treated with Zinc Sulfate co-treated with Copper Sulfate co-treated with manganese chloride] results in increased cell death, in Liver, Cell Line (PMID 26865462)
- the compound results in decreased cell population proliferation, in Embryo, Mammalian, Kidney, Cell Line (PMID 24962574)
- [the compound results in increased abundance of Lead] promotes the reaction [APP protein affects cellular calcium ion homeostasis], in Neurons, Cell Line, Tumor, Intracellular Space (PMID 31843630)
- [the compound results in increased abundance of Lead] promotes the reaction [APP protein modified form affects cellular calcium ion homeostasis], in Neurons, Cell Line, Tumor, Intracellular Space (PMID 31843630)
- [the compound results in increased abundance of Lead] which affects cellular calcium ion homeostasis, in Neurons, Cell Line, Tumor, Intracellular Space (PMID 31843630)
- [[amyloid beta-protein (25-35) co-treated with amyloid beta-protein (1-40)] co-treated with [the compound results in increased abundance of Lead]] results in decreased cellular metabolic process, in Neurons, Cell Line, Tumor (PMID 35300571)
- Ascorbic Acid inhibits the reaction [[the compound results in increased abundance of Lead] which results in decreased cellular metabolic process], in Hep G2 Cells (PMID 31610155)
- ATF5 protein inhibits the reaction [[the compound results in increased abundance of Lead] which results in decreased cellular metabolic process], in Neurons, Cell Line, Tumor (PMID 39547369)
- [ATF5 protein results in decreased susceptibility to [the compound results in increased abundance of Lead]] which results in increased cellular metabolic process, in Neurons, Cell Line, Tumor (PMID 39547369)
- [the compound results in increased abundance of Lead] promotes the reaction [[Tretinoin co-treated with APP protein co-treated with APP protein modified form] results in decreased cellular metabolic process], in Neurons, Cell Line, Tumor (PMID 31843630)
- [the compound results in increased abundance of Lead] promotes the reaction [[Tretinoin co-treated with APP protein modified form] results in decreased cellular metabolic process], in Neurons, Cell Line, Tumor (PMID 31843630)
- [the compound results in increased abundance of Lead] promotes the reaction [[Tretinoin co-treated with APP protein] results in decreased cellular metabolic process], in Neurons, Cell Line, Tumor (PMID 31843630)
- [[the compound results in increased abundance of Lead] which co-treated with amyloid beta-protein (1-40)] results in decreased cellular metabolic process, in Neurons, Cell Line, Tumor (PMID 35300571)
- [[the compound results in increased abundance of Lead] which co-treated with amyloid beta-protein (25-35)] results in decreased cellular metabolic process, in Neurons, Cell Line, Tumor (PMID 35300571)
- [[the compound results in increased abundance of Lead] which co-treated with Tretinoin] results in decreased cellular metabolic process, in Neurons, Cell Line, Tumor (PMID 31843630)
- [the compound results in increased abundance of Lead] which results in decreased cellular metabolic process, in Hep G2 Cells (PMID 31610155)
- [the compound results in increased abundance of Lead] which results in decreased cellular metabolic process, in Neurons, Cell Line, Tumor (PMID 31874198, 35300571, 39032614)
- NFE2L2 protein affects the reaction [Rutin inhibits the reaction [[the compound results in increased abundance of Lead] which results in decreased cellular metabolic process]], in Neurons, Cell Line, Tumor (PMID 39032614)
- PPIF protein affects the reaction [[the compound results in increased abundance of Lead] which results in decreased cellular metabolic process], in Neurons, Cell Line, Tumor (PMID 31874198)
- Rosmarinic Acid inhibits the reaction [[the compound results in increased abundance of Lead] which results in decreased cellular metabolic process], in Hep G2 Cells (PMID 31610155)
- Rutin inhibits the reaction [[the compound results in increased abundance of Lead] which results in decreased cellular metabolic process], in Neurons, Cell Line, Tumor (PMID 39032614)
- the compound results in increased cellular response to lead ion, in Leukocytes, Mononuclear, Cells, Cultured (PMID 22839698)
- zinc protoporphyrin affects the reaction [the compound results in increased cellular response to lead ion], in Leukocytes, Mononuclear, Cells, Cultured (PMID 22839698)
- [ATF5 protein affects the susceptibility to [the compound results in increased abundance of Lead]] which affects cytochrome-c oxidase activity, in Neurons, Cell Line, Tumor (PMID 39547369)
- ATF5 protein affects the reaction [[[the compound results in increased abundance of Lead] which results in increased detection of oxidative stress] which results in decreased abundance of Glutathione], in Neurons, Cell Line, Tumor (PMID 39547369)
- ATF5 protein inhibits the reaction [[[the compound results in increased abundance of Lead] which results in increased detection of oxidative stress] which results in increased abundance of 5-(6'-triphenylphosphoniumhexyl)-5,6-dihydro-6-phenyl-3,8-phenanthridinediammine], in Neurons, Cell Line, Tumor, Mitochondria (PMID 39547369)
- ATF5 protein inhibits the reaction [[[the compound results in increased abundance of Lead] which results in increased detection of oxidative stress] which results in increased abundance of Reactive Oxygen Species], in Neurons, Cell Line, Tumor (PMID 39547369)
- [the compound results in increased abundance of Lead] which results in increased detection of oxidative stress, in Neurons, Cell Line, Tumor (PMID 39547369)
- [[the compound results in increased abundance of Lead] which results in increased detection of oxidative stress] which results in decreased abundance of Glutathione, in Neurons, Cell Line, Tumor (PMID 39547369)
- [[the compound results in increased abundance of Lead] which results in increased detection of oxidative stress] which results in increased abundance of 5-(6'-triphenylphosphoniumhexyl)-5,6-dihydro-6-phenyl-3,8-phenanthridinediammine, in Neurons, Cell Line, Tumor, Mitochondria (PMID 39547369)
- [[the compound results in increased abundance of Lead] which results in increased detection of oxidative stress] which results in increased abundance of Reactive Oxygen Species, in Neurons, Cell Line, Tumor (PMID 39547369)
- [the compound results in increased abundance of Lead] which results in decreased glucose import, in Neurons, Cell Line, Tumor (PMID 31874198)
- [[the compound results in increased abundance of Lead] which results in decreased glucose import] which results in decreased uptake of 2-(N-(7-nitrobenz-2-oxa-1,3-diazol-4-yl)amino)-2-deoxyglucose, in Neurons, Cell Line, Tumor (PMID 31874198)
- PPIF protein affects the reaction [[the compound results in increased abundance of Lead] which results in decreased glucose import], in Neurons, Cell Line, Tumor (PMID 31874198)
- PPIF protein affects the reaction [[[the compound results in increased abundance of Lead] which results in decreased glucose import] which results in decreased uptake of 2-(N-(7-nitrobenz-2-oxa-1,3-diazol-4-yl)amino)-2-deoxyglucose], in Neurons, Cell Line, Tumor (PMID 31874198)
- [the compound results in increased abundance of Lead] which results in decreased glutathione biosynthetic process, in Neurons, Cell Line, Tumor (PMID 31874198)
- [[the compound results in increased abundance of Lead] which results in decreased glutathione biosynthetic process] which results in decreased abundance of Glutathione, in Neurons, Cell Line, Tumor (PMID 31874198)
- PPIF protein affects the reaction [[[the compound results in increased abundance of Lead] which results in decreased glutathione biosynthetic process] which results in decreased abundance of Glutathione], in Neurons, Cell Line, Tumor (PMID 31874198)
- [the compound results in increased abundance of Lead] which affects glutathione metabolic process, in Neurons, Cell Line, Tumor (PMID 39032614)
- [[the compound results in increased abundance of Lead] which affects glutathione metabolic process] which results in decreased abundance of Glutathione, in Neurons, Cell Line, Tumor (PMID 39032614)
- NFE2L2 protein affects the reaction [Rutin inhibits the reaction [[[the compound results in increased abundance of Lead] which affects glutathione metabolic process] which results in decreased abundance of Glutathione]], in Neurons, Cell Line, Tumor (PMID 39032614)
- Rutin inhibits the reaction [[[the compound results in increased abundance of Lead] which affects glutathione metabolic process] which results in decreased abundance of Glutathione], in Neurons, Cell Line, Tumor (PMID 39032614)
- Ascorbic Acid inhibits the reaction [[the compound results in increased abundance of Lead] which results in decreased glutathione transferase activity], in Hep G2 Cells (PMID 31610155)
- [the compound results in increased abundance of Lead] which results in decreased glutathione transferase activity, in Hep G2 Cells (PMID 31610155)
- Rosmarinic Acid inhibits the reaction [[the compound results in increased abundance of Lead] which results in decreased glutathione transferase activity], in Hep G2 Cells (PMID 31610155)
- BACH1 gene mutant form inhibits the reaction [[[the compound results in increased abundance of Lead] which results in decreased oxidative phosphorylation] which results in increased glycolytic process], in Cell Line, Tumor, Mitochondria (PMID 36096218)
- Hemin inhibits the reaction [[[the compound results in increased abundance of Lead] which results in decreased oxidative phosphorylation] which results in increased glycolytic process], in Cell Line, Tumor, Mitochondria (PMID 36096218)
- [[the compound results in increased abundance of Lead] which results in decreased oxidative phosphorylation] which results in increased glycolytic process, in Cell Line, Tumor, Mitochondria (PMID 36096218)
- Ascorbic Acid inhibits the reaction [[[the compound results in increased abundance of Lead] which results in increased lipid catabolic process] which results in increased abundance of Lipid Peroxides], in Hep G2 Cells (PMID 31610155)
- [the compound results in increased abundance of Lead] which results in increased lipid catabolic process, in Hep G2 Cells (PMID 31610155)
- [the compound results in increased abundance of Lead] which results in increased lipid catabolic process, in Neurons, Cell Line, Tumor (PMID 31874198)
- [[the compound results in increased abundance of Lead] which results in increased lipid catabolic process] which results in increased abundance of Lipid Peroxides, in Hep G2 Cells (PMID 31610155)
- [[the compound results in increased abundance of Lead] which results in increased lipid catabolic process] which results in increased abundance of Malondialdehyde, in Neurons, Cell Line, Tumor (PMID 31874198)
- PPIF protein affects the reaction [[[the compound results in increased abundance of Lead] which results in increased lipid catabolic process] which results in increased abundance of Malondialdehyde], in Neurons, Cell Line, Tumor (PMID 31874198)
- Rosmarinic Acid inhibits the reaction [[[the compound results in increased abundance of Lead] which results in increased lipid catabolic process] which results in increased abundance of Lipid Peroxides], in Hep G2 Cells (PMID 31610155)
- Chloroquine promotes the reaction [the compound results in increased lipid droplet formation], in Hep G2 Cells (PMID 34842334)
- Sirolimus inhibits the reaction [the compound results in increased lipid droplet formation], in Hep G2 Cells (PMID 34842334)
- SRT1720 inhibits the reaction [the compound results in increased lipid droplet formation], in Hep G2 Cells (PMID 34842334)
- the compound results in increased lipid oxidation, in Mesangial Cells, Cells, Cultured (PMID 22894711)
- [the compound results in increased lipid oxidation] which results in increased abundance of Malondialdehyde, in Mesangial Cells, Cells, Cultured (PMID 22894711)
- the compound results in decreased maintenance of blood-brain barrier, in Endothelial Cells, Cells, Cultured (PMID 24200059)
- [Benzo(a)pyrene co-treated with the compound co-treated with Cadmium Chloride] results in increased micronucleus organization, in Hep G2 Cells (PMID 29502740)
- [Benzo(a)pyrene co-treated with the compound co-treated with sodium arsenite] results in increased micronucleus organization, in Hep G2 Cells (PMID 29502740)
- [the compound co-treated with sodium arsenite] results in increased micronucleus organization, in Hep G2 Cells (PMID 29502740)
- [the compound results in increased abundance of Lead] which results in decreased mitochondrial DNA replication, in Neurons, Cell Line, Tumor, Mitochondria (PMID 31874198)
- PPIF protein affects the reaction [[the compound results in increased abundance of Lead] which results in decreased mitochondrial DNA replication], in Neurons, Cell Line, Tumor, Mitochondria (PMID 31874198)

Compound: lead acetate (MeSH C008261)
